A KEGG ortholog group

Name of this ortholog: Ackermannviridae head maturation protease
KEGG ortholog K27763
